Applications and Biocompatibility of Mesoporous Silica Nanocarriers in the Field of Medicine
Applications and Biocompatibility of Mesoporous Silica Nanocarriers in the Field of Medicine. Chengcheng Zhang, et al. Front Pharmacol. 2022;13:829796. PMC8832880, F2

Schematic diagram of strategies to overcome MDR. Drug-resistant cancer cells have many ways to escape cytotoxic drugs, including the overexpression of ABC transporter to increase drug efflux, repair DNA and inhibit drug-induced apoptosis. The anti-apoptotic signal transduction pathway always involves the activation of Bcl-2, MDR1, NF-κB and HIF-1 overexpression and the mutation of tumor suppressor gene p53. MSN is endocytosed into drug-resistant cancer cells, and the loaded cytotoxic drugs and/or siRNA targeting related genes can be continuously released to reduce drug resistance.

Candidate Homo sapiens genes, from OCR of the figure and alias matching: BCL2, MSN, ABCB1, TBC1D9, NFKB1, TP53, TP63, TP73, HIF1A, ABCB6
